Equation: a sphingomyelin + H2O = phosphocholine + an N-acylsphing-4-enine + H(+)
Left side:
- a sphingomyelin [sphingomyelin d18:1]: CHEBI:17636; formula C24H48N2O6PR, charge 0; SMILES *C(=O)N[C@@H](COP(=O)([O-])OCC[N+](C)(C)C)[C@H](O)/C=C/CCCCCCCCCCCCC
- H2O [water]: CHEBI:15377; formula H2O, charge 0; SMILES O
Right side:
- phosphocholine [choline phosphate(1−)]: CHEBI:295975; formula C5H13NO4P, charge -1; SMILES C[N+](C)(C)CCOP(=O)([O-])[O-]
- an N-acylsphing-4-enine [N-acylsphingosine]: CHEBI:52639; formula C19H36NO3R, charge 0; SMILES [1*]C(=O)N[C@@H](CO)[C@H](O)/C=C/CCCCCCCCCCCCC
- H(+) [hydron]: CHEBI:15378; formula H, charge 1; SMILES [H+]
Reaction SMILES (left to right): *C(=O)N[C@@H](COP(=O)([O-])OCC[N+](C)(C)C)[C@H](O)/C=C/CCCCCCCCCCCCC.[H]O[H]>>C[N+](C)(C)CCOP(=O)([O-])[O-].[1*]C(=O)N[C@@H](CO)[C@H](O)/C=C/CCCCCCCCCCCCC.[H+]
Status: approved, chemically balanced.
Specific form of: an N-(acyl)-sphingosylphosphocholine + H2O = an N-acyl-sphingoid base + phosphocholine + H(+) (RHEA:45300)
General form of 2 reaction(s):
- N-(tetracosanoyl)-sphing-4-enine-1-phosphocholine + H2O = N-tetracosanoyl-sphing-4-enine + phosphocholine + H(+) (RHEA:45324)
- N-(octadecanoyl)-sphing-4-enine-1-phosphocholine + H2O = N-octadecanoylsphing-4-enine + phosphocholine + H(+) (RHEA:54284)

Enzymes curated in Swiss-Prot (39 proteins, 19 organisms):
- Caenorhabditis elegans: T27F6.6 (O45870; physiological direction left-to-right; by similarity); asm-1 (Q10916; physiological direction left-to-right; experimental; PMID:9603947); asm-2 (Q23498; physiological direction left-to-right; experimental; PMID:9603947); asm-3 (Q9UAY4; physiological direction left-to-right; by similarity)
- Danio rerio (Zebrafish) (Brachydanio rerio): smpd5 (F1QG30; physiological direction left-to-right; experimental; PMID:19429680); smpd4 (Q6PFJ7; physiological direction left-to-right; by similarity)
- Homo sapiens (Human): SMPD2 (O60906; physiological direction left-to-right; experimental; PMID:10608884, PMID:14741383); SMPD1 (P17405; physiological direction left-to-right; experimental; PMID:12563314, PMID:15877209, PMID:1718266, PMID:1840600, PMID:18815062, PMID:22573858, PMID:25339683, PMID:26084044, PMID:27349982, PMID:33163980, PMID:8702487, PMID:8706124); ENPP7 (Q6UWV6; physiological direction left-to-right; experimental; PMID:12671034, PMID:12885774, PMID:15205117, PMID:16255717, PMID:28292932); SMPD4 (Q9NXE4; physiological direction left-to-right; experimental; PMID:16517606, PMID:25180167); SMPD3 (Q9NY59; physiological direction left-to-right; experimental; PMID:15051724)
- Listeria monocytogenes serovar 1/2a (strain ATCC BAA-679 / EGD-e): plcB (P33378; physiological direction left-to-right; experimental; PMID:1904842, PMID:8331063)
- Mus musculus (Mouse): Smpd5 (D6MZJ6; physiological direction left-to-right; experimental; PMID:20378533); Smpd2 (O70572; physiological direction left-to-right; experimental; PMID:15764706, PMID:9520418); Smpd1 (Q04519; physiological direction left-to-right; experimental; PMID:27435900, PMID:8702487, PMID:8706124, PMID:9660788); Enpp7 (Q3TIW9; physiological direction left-to-right; experimental; PMID:21177474); Smpd4 (Q6ZPR5; physiological direction left-to-right; experimental; PMID:25180167); Smpd3 (Q9JJY3; physiological direction left-to-right; experimental; PMID:12566438, PMID:15051724)
- Mycobacterium tuberculosis (strain ATCC 25618 / H37Rv): plcB (P9WIB3; physiological direction left-to-right; experimental; PMID:8757862); plcA (P9WIB5; physiological direction left-to-right; experimental; PMID:8757862); spmT (P9WKQ1; experimental; PMID:26036301)
- Rattus norvegicus (Rat): Smpd3 (O35049; physiological direction left-to-right; experimental; PMID:15059969); Enpp7 (Q5EZ72; physiological direction left-to-right; experimental; PMID:15708357, PMID:16255717); Smpd2 (Q9ET64; by similarity)
- Bacillus cereus: sph (P09599); sph (P11889); cerB (P33377)
- Bos taurus (Bovine): SMPD1 (Q0VD19; physiological direction left-to-right; by similarity)
- Dictyostelium discoideum (Social amoeba): DDB_G0288017 (Q1ZXD9)
- Drosophila melanogaster (Fruit fly): nSMase (Q9VZS6)
- Leptospira interrogans: sph (P17627)
- Leptospira interrogans serogroup Icterohaemorrhagiae serovar Lai (strain 56601): sph1 (P59115); sph2 (P59116)
- Leptospira interrogans serogroup Icterohaemorrhagiae serovar copenhageni (strain Fiocruz L1-130): sph1 (Q72P44)
- Listeria ivanovii: smcL (Q9RLV9)
- Mycobacterium bovis (strain ATCC BAA-935 / AF2122/97): BQ2027_MB0912 (P64744; by similarity)
- Mycobacterium tuberculosis (strain CDC 1551 / Oshkosh): spmT (P9WKQ0; by similarity)
- Staphylococcus intermedius: (P80924)
- Xenopus laevis (African clawed frog): smpd4 (Q5XHG1; physiological direction left-to-right; by similarity)

Literature: PMID:10823942, PMID:25180167, PMID:14741383, PMID:1840600, PMID:12885774, PMID:15051724, PMID:8757862

Enzyme classification: EC 3.1.4.12, sphingomyelin phosphodiesterase
Gene Ontology function: GO:0004767 sphingomyelin phosphodiesterase activity
Cross-references: MetaCyc SPHINGOMYELIN-PHOSPHODIESTERASE-RXN; KEGG R02541
Rhea entry RHEA:19253.
